# Nuclear export complex FRAT1-GSK3B
Organism: Homo sapiens
Complex Portal accession: CPX-459
Assembly: Heterodimer

Role in beta-catenin destruction complex disassembly. GSK3B-FRAT1 cannot bind to Axin and thus GSK3B is inhibited from participating in the Axin-dependent phosphorylation of CTNNB1. Initially forms a quaternary FRAT1-DVL-GSK3B-AXIN complex which dissociates, with GSK3B maintaining its association with FRAT1. GSK3B-FRAT1 then translocates from the nucleus to the cytoplasm. The binding of FRAT1 does not inhibit GSK3B from phosphorylating glycogen synthase.

Properties: FRAT1 forms two alpha-helices, which bind to the C-terminal lobe of the kinase domain adjacent to, but not obstructing, the substrate access channel. FRAT1 competes with Axin for binding to GSK-3B.

Gene Ontology: nucleus (GO:0005634); canonical Wnt signaling pathway (GO:0060070); regulation of protein export from nucleus (GO:0046825); cytoplasm (GO:0005737)

Components:
1. GSK3B (Glycogen synthase kinase-3 beta, UniProt P49841), 1 copy
2. FRAT1 (Proto-oncogene FRAT1, UniProt Q92837), 1 copy

Reactome: R-HSA-1226052.1
PDB structures: 1GNG, 3ZRK, 4afj, 3zrl, 3zrm
Evidence: physical interaction evidence used in manual assertion (ECO:0000353); intact:EBI-11786945